NEDD4-like E3 ubiquitin-protein ligase WWP1
KEGG ortholog K05633
Symbol: WWP1, AIP5
EC: 2.3.2.26

[Pathways]
* Ubiquitin mediated proteolysis (map04120)
* Endocytosis (map04144)

[Functional classification]
* KEGG Orthology (KO) > Brite Hierarchies > Protein families: genetic information processing > Membrane trafficking
* KEGG Orthology (KO) > Brite Hierarchies > Protein families: genetic information processing > Ubiquitin system
* Enzymes > 2. Transferases > 2.3  Acyltransferases > 2.3.2  Aminoacyltransferases > 2.3.2.26  HECT-type E3 ubiquitin transferase
* Membrane trafficking > Endocytosis > Clathrin-mediated endocytosis > Ubiquitin E3 ligases
* Ubiquitin system > Ubiquitin ligases (E3) > HECT type E3

[Genes in model organisms]
* Homo sapiens (human): WWP1
* Mus musculus (house mouse): Wwp1
* Drosophila melanogaster (fruit fly): Su(dx)
* Caenorhabditis elegans (nematode): wwp-1
* Rattus norvegicus (rat): Wwp1
* Danio rerio (zebrafish): wwp1

[References]
* Chen CS et al. WWP-1 is a novel modulator of the DAF-2 insulin-like signaling network involved in pore-forming toxin cellular defenses in Caenorhabditis elegans. PLoS One 5:e9494 (2010) doi:10.1371/journal.pone.0009494
* Komuro A et al. Negative regulation of transforming growth factor-beta (TGF-beta) signaling by WW domain-containing protein 1 (WWP1). Oncogene 23:6914-23 (2004) doi:10.1038/sj.onc.1207885
